AU040320 (MGI:MGI:2140475)
GO-CAM causal activity model. Organism: Mus musculus.

Annotated activities:
- AU040320 acts causally upstream of or within proacrosomal vesicle fusion (occurs in spermatid) [PMID 29991750]
- AU040320 acts causally upstream of or within spermatogenesis [PMID 29991750]
- AU040320 acts causally upstream of or within flagellated sperm motility [PMID 29991750]
- AU040320 acts causally upstream of or within response to auditory stimulus (occurs in brainstem) [PMID 29045729]
- AU040320 acts causally upstream of or within neuron migration [PMID 29045729]
- AU040320 has no recorded molecular function [GO_REF:0000015]
- AU040320 acts causally upstream of or within acrosome assembly (occurs in spermatid) [PMID 29991750]
Other statements:
- AU040320 (located in trans-Golgi network (part of spermatid)) [PMID 29991750]
- AU040320 (located in trans-Golgi network (part of spermatocyte)) [PMID 29991750]